Reaction: 3 H(+) + 13-cis-retinoate + 2 O2 + 2 NADPH = 4-Oxo-13-cis-retinoate + 2 NADP(+) + 3 H2O
Mass and charge balanced.
Compounds:
- H(+) (MNXM1; mnx:PROTON), H, charge 1, SMILES [H+]
- 13-cis-retinoate (MNXM58377; chebi:169952), C20H27O2, charge -1, SMILES CC1=C(/C=C/C(C)=C/C=C/C(C)=C\C(=O)[O-])C(C)(C)CCC1
- O2 (MNXM735438; chebi:15379), O2, charge 0, SMILES O=O
- NADPH (MNXM738702; chebi:57783), C21H26N7O17P3, charge -4, SMILES NC(=O)C1=CN([C@@H]2O[C@H](COP(=O)([O-])OP(=O)([O-])OC[C@H]3O[C@@H](N4C=NC5=C4N=CN=C5N)[C@H](OP(=O)([O-])[O-])[C@@H]3O)[C@@H](O)[C@H]2O)C=CC1
- 4-Oxo-13-cis-retinoate (MNXM37697; chebi:197184), C20H26O3, charge 0, SMILES CC1=C(/C=C/C(C)=C/C=C/C(C)=C\C(=O)O)C(C)(C)C(=O)CC1
- NADP(+) (MNXM5; chebi:58349), C21H25N7O17P3, charge -3, SMILES NC(=O)C1=CC=C[N+]([C@@H]2O[C@H](COP(=O)([O-])OP(=O)([O-])OC[C@H]3O[C@@H](N4C=NC5=C4N=CN=C5N)[C@H](OP(=O)([O-])[O-])[C@@H]3O)[C@@H](O)[C@H]2O)=C1
- H2O (WATER; mnx:WATER), H2O, charge 0, SMILES [H]O[H]

The same reaction in each source database:
- BiGG: 3 H2O H2O + 2 Nicotinamide adenine dinucleotide phosphate + 4-oxo-13-cis-retinoate = 2 H+ + 2 Nicotinamide adenine dinucleotide phosphate - reduced + 2 O2 O2 + 13-cis-retinoate
- VMH: 2 O2 + 2 h + 2 Nicotinamide adenine dinucleotide phosphate - reduced + 13-cis-retinoate => 3 Water + 2 Nicotinamide adenine dinucleotide phosphate + 4-oxo-13-cis-retinoate

Names: RE1942

Source identifiers: BiGG RE1942C, BiGG RE1942R, VMH RE1942C, VMH RE1942R
MetaNetX MNXR103584
